Reaction: alpha-maltose 6'-phosphate (MNXM1104316) [side 1] + an [HPr]-L-histidine (MNXM162244) [side 1] = alpha-maltose (MNXM1106002) [side 2] + an [HPr protein]-Npi-phospho-L-histidine (MNXM162243) [side 1]
Mass and charge balanced. Transport between compartments.

The same reaction in each source database:
- MetaCyc: an [HPr protein]-Npi-phospho-L-histidine [inside] + alpha-maltose [outside] => alpha-maltose 6'-phosphate [inside] + an [HPr]-L-histidine [inside]

Names: protein-N(pi)-phosphohistidine--maltose phosphotransferase
EC numbers: 2.7.1.208 (protein-N(pi)-phosphohistidine--maltose phosphotransferase)
Source identifiers: MetaCyc RXN-15166
MetaNetX MNXR151263
